The Ca2+ signaling pathway induced by salt stress
Understanding of Plant Salt Tolerance Mechanisms and Application to Molecular Breeding. Yuxia Zhou, et al. Int J Mol Sci. 2024 Oct;25(20). PMC11507592, F4

A schematic representation of the Ca2+ signaling pathway induced by salt stress. The Na+ receptor, GIPC, located on the plasma membrane, activates the Ca2+ channel CNGC. This leads to the generation of Ca2+ signals within the cell and subsequently triggers a series of signaling pathways. Ca2+ in the cytoplasm are recognized by SOS3/SCaBP8, which recruits SOS2 to the plasma membrane to phosphorylate SOS1, facilitating the efflux of Na+. Additionally, the CBL-CIPK module plays a crucial role in the SOS pathway. SOS3 interacts with SOS2 upon sensing Ca2+, forming the SOS2/SOS3 complex to phosphorylate SOS1 and promote Na+ efflux. The activity of SOS2 is negatively regulated by 14-3-3 proteins; however, this inhibitory effect is alleviated by Ca2+-mediated binding of PKS5 to the 14-3-3 proteins. TPC1, located on the vacuolar membrane, helps maintain the appropriate balance of Na+/Ca2+, thereby promoting the proton gradient. Ca2+ binding to CPK3 can phosphorylate TPK1 on the vacuolar membrane, ensuring the stable Na+/K+ in the cytoplasm. Collectively, these ion transporters contribute to the plant tolerance to salt stress. GIPC, glycosyl inositol phosphoryl ceramides; CNGC, cyclic nucleotide gated Ca2+ channel; SOS, salt overly sensitive; SCaBP8, SOS3/SOS3-like calcium-binding protein 8; CBL, calcineurin B-like protein; CIPK, CBL-interacting protein kinase; PKS5, SOS2-like protein kinase 5; TPC1, two-pore channel 1; CPK3, calcium-dependent protein kinase 3; TPK1, two-pore K+ channel 1

Possible Homo sapiens genes, matched automatically to the figure's text: BRD2, GIPC1, SOS2, CALN1, TPK1, TPCN1, YWHAQ
